Target: BB3 receptor
Class: G protein-coupled receptor
Family: Bombesin receptors; Mas1, BB3/Brs3, GPR17
Genes: human BRS3; mouse Brs3; rat Brs3

Ligands:
1. Ac-Phe-Trp-Ala-His(τBZL)-Nip-Gly-Arg-NH2 (agonist, full agonist; pIC50 6.2-7.3; human; PMID 20438784, 18006692)
2. Ac-Phe-Trp-Ala-His(τBZL)-Nip-Gly-Arg-NH2 (agonist, full agonist; pEC50 6.4-8.2; human; PMID 15635635, 20438784, 18006692)
3. MK-5046 (agonist, selective; pKi 7.7-8.4; human; PMID 23892571, 24900253)
4. MK-5046 (agonist, full agonist; pKi 8.8; mouse; PMID 21036912)
5. MK-5046 (agonist, full agonist; pEC50 7.6; human; PMID 24900253)
6. MK-5046 (agonist, full agonist; pIC50 6.8-7.6; human; PMID 23892571, 24900253)
7. MK-7725 (agonist, selective; pIC50 8.5; human; PMID 24900461)
8. NMU (104-114) (agonist; pEC50 5.7; human; PMID 31675498)
9. [125I][D-Tyr6,β-Ala11,Phe13,Nle14]bombesin-(6-14) (agonist, full agonist; pKd 8.0-8.4; human; PMID 9325344, 23892571)
10. [3H]bag-2 (agonist; pKd 8.6; mouse; PMID 20096642)
11. [D-Phe6,β-Ala11,Phe13,Nle14]bombesin-(6-14) (agonist, full agonist; pKi 9.0; rat; PMID 10454496)
12. [D-Phe6,β-Ala11,Phe13,Nle14]bombesin-(6-14) (agonist, full agonist; pKi 8.1-8.4; human; PMID 9325344)
13. [D-Phe6,β-Ala11,Phe13,Nle14]bombesin-(6-14) (agonist, full agonist; pKi 8.8; mouse; PMID 10454496)
14. [D-Tyr6,(R)-APA11,Phe13,Nle14]bombesin-(6-14) (agonist, full agonist; pKi 8.4; human; PMID 11112777)
15. [D-Tyr6,(R)-APA11,Phe13,Nle14]bombesin-(6-14) (agonist, full agonist; pIC50 7.5-8.4; human; PMID 20438784, 18006692)
16. [D-Tyr6,Apa-4Cl11,Phe13,Nle14]bombesin-(6-14) (agonist, full agonist; pIC50 7.4-8.8; human; PMID 20438784, 18006692)
17. [D-Tyr6,Apa-4Cl11,Phe13,Nle14]bombesin-(6-14) (agonist, full agonist, selective; pKi 8.1; human; PMID 15102928)
18. bag-1 (agonist, selective; pIC50 7.7; human; PMID 20096642)
19. bag-1 (agonist, full agonist; pIC50 8.6; rat; PMID 20096642)
20. bag-1 (agonist, full agonist; pIC50 8.2; mouse; PMID 20096642)
21. bag-2 (agonist, selective; pIC50 7.0; human; PMID 20096642)
22. bag-2 (agonist, full agonist; pIC50 8.0; rat; PMID 20096642)
23. bag-2 (agonist, full agonist; pIC50 8.2; mouse; PMID 20096642)
24. compound 17c [PMID: 25497965] (agonist, selective; pEC50 7.9; human; PMID 25497965)
25. compound 21b [PMID: 12723954] (agonist, full agonist; pEC50 9.2-10.2; human; PMID 12723954)
26. compound 22e [PMID: 20167483] (agonist, selective; pIC50 7.6; human; PMID 20167483)
27. compound 8a [PMID: 24900283] (agonist, selective; pIC50 8.9; human; PMID 24900283)
28. compound 9f [PMID: 24412111] (agonist, selective; pEC50 7.8; human; PMID 24412111)
29. compound 9g [PMID: 24412111] (agonist, selective; pEC50 8.8; human; PMID 24412111, 26524625, 35644465)
30. compound A [PMID: 28324017] (agonist, selective; pEC50 6.6; human; PMID 28324017)
31. compound A [PMID: 28324017] (agonist; pEC50 7.0; rat; PMID 28324017)
32. dimethyl shikonin oxime 5a (agonist, selective; pEC50 8.4; human; PMID 37272653)
33. oridonin (agonist, selective; pEC50 6.6; human; PMID 35405616)
34. phenylacetyl-Ala,DTrp-phenthylamide (agonist, full agonist; pEC50 7.0; rat; PMID 19580790)
35. phenylacetyl-Ala,DTrp-phenthylamide (agonist, full agonist; pEC50 7.5; mouse; PMID 19580790)
36. phenylacetyl-Ala,DTrp-phenthylamide (agonist, full agonist; pEC50 7.8-8.9; human; PMID 12212809, 19580790)
37. phenylacetyl-Ala,DTrp-phenthylamide (agonist, full agonist; pIC50 5.0-5.5; human; PMID 20438784)
38. D-Nal-Cys-Tyr-D-Trp-Lys-Val-Cys-Nal-NH2 (antagonist; pIC50 5.6; human; PMID 9325344, 9765358, 9593699)
39. ML-18 (antagonist, selective; pIC50 5.3; human; PMID 25554218)
40. [125I]bantag-1 (antagonist, selective; pKi 9.6; human; PMID 30971479)
41. bantag-1 (antagonist; pIC50 8.1; mouse; PMID 20096642)
42. bantag-1 (antagonist; pIC50 8.8; rat; PMID 20096642)
43. bantag-1 (antagonist, selective; pIC50 8.6-8.7; human; PMID 20096642, 23892571, 30971479)
44. licoisoflavone A (antagonist, selective; pIC50 6.2; human; PMID 40141387)